Organism: Homo sapiens

Regulation collected from pathway and interaction resources:
ATM (Serine-protein kinase ATM) acts on [this gene product] [SPIKE; PMID 17525332]
Signalling regulators without a cited paper, each activates [this gene product]: ARAF, CLK2, MAPKAPK5, NEK2, PRKACA, RPS6KA4, RPS6KB1, STK11, TGFBR2 [PhosphoNetworks, Wang]; DYRK4, MAP2K7, RPS6KA2, STK17A [Wang]
Signalling regulators without a cited paper, each acts on [this gene product]: MAPK1 [iPTMnet]
AR (Androgen receptor) regulates transcription of [this gene product] [HTRIdb; PMID 20610535]
E2F4 (Transcription factor E2F4) regulates transcription of [this gene product] [HTRIdb; PMID 17531812]
Binding partners, no direction known: CHGB [HPRD, SPIKE; PMID 16169070]; ESR1 [HPRD, SPIKE; PMID 12660241]; MAP1LC3A [SPIKE; PMID 20562859]; MAP1LC3B [SPIKE; PMID 20562859]; RB1CC1 [SPIKE; PMID 20562859]; SAFB [HPRD, Lit-BM-17; PMID 12660241]

Intercellular roles and location: intracellular

Target: SAFB2
Identifier: Q14151
Protein name: Scaffold attachment factor B2